MNXR114759: reaction in the MetaNetX namespace

Reaction: dTDP-4-amino-4,6-dideoxy-5-C-methyl-L-mannose = dTDP-4-oxo-5-C-methyl-L-rhamnose
Not balanced or not checked.
Compounds:
- dTDP-4-amino-4,6-dideoxy-5-C-methyl-L-mannose (MNXM51645; chebi:10506), C17H29N3O14P2, charge 0, SMILES CC1=CN([C@H]2C[C@H](O)[C@@H](COP(=O)(O)OP(=O)(O)O[C@H]3OC(C)(C)[C@@H](N)[C@@H](O)[C@H]3O)O2)C(=O)NC1=O
- dTDP-4-oxo-5-C-methyl-L-rhamnose (MNXM51649; chebi:10516), C17H26N2O15P2, charge 0, SMILES CC1=CN([C@H]2C[C@H](O)[C@@H](COP(=O)(O)OP(=O)(O)O[C@H]3OC(C)(C)C(=O)[C@@H](O)[C@H]3O)O2)C(=O)NC1=O

The same reaction in each source database:
- KEGG R11464: dTDP-4-oxo-5-C-methyl-L-rhamnose <=> dTDP-4-amino-4,6-dideoxy-5-C-methyl-D-allose
